Reaction: Na+ + alpha-(Methylamino)isobutyric acid <-> Na+ + alpha-(Methylamino)isobutyric acid (SABIO-RK)

Homo sapiens: enzyme, SLC38A1 (Q9H2H9). Source: Cloning and functional expression of ATA1, a subtype of amino acid transporter A, from human placenta (PMID 10891391).
  - Na+ + alpha-(Methylamino)isobutyric acid => alpha-(Methylamino)isobutyric acid + Na+; tissue placenta
  - Na+ + alpha-(Methylamino)isobutyric acid => Na+ + alpha-(Methylamino)isobutyric acid; tissue placenta